CTNNAL1: innate immunity interactions
Curated in InnateDB. Organism: Homo sapiens.

- ARHGEF1 interacts with CTNNAL1 (physical association). anti tag coimmunoprecipitation, epithelial cell, embryonic kidney cell line, PMID 17952117
- CREB1 interacts with CTNNAL1 (physical association; CTNNAL1 dna). electrophoretic mobility supershift assay, epithelial cell of lung, lung, PMID 22359570
- CTNNAL1 interacts with CEBPD (physical association; CTNNAL1 dna). chromatin immunoprecipitation assay, keratinocyte, breast, PMID 21072181; chromatin immunoprecipitation array, keratinocyte, breast, PMID 21072181
- CTNNAL1 physically interacts with NEK1 (physical interaction). two hybrid, PMID 14690447
- IKBKB interacts with CTNNAL1 (physical association). coimmunoprecipitation, epithelial cell, cervical cancer cell line, PMID 17952117; anti tag coimmunoprecipitation, epithelial cell, embryonic kidney cell line, PMID 17952117; two hybrid, PMID 17952117
- LEF1 interacts with CTNNAL1 (physical association; CTNNAL1 dna). electrophoretic mobility supershift assay, epithelial cell of lung, lung, PMID 22359570
- TFAP2A interacts with CTNNAL1 (physical association; CTNNAL1 dna). electrophoretic mobility supershift assay, epithelial cell of lung, lung, PMID 22359570